A compound

Properties
  Formula: C5H11N3O
  Exact mass: 129.0902
  Mol weight: 129.16

Reactions
  this compound + NAD+ + H2O <=> 4-Guanidinobutanoate + NADH + H+ (R03177, EC 1.2.1.54)
  5-Guanidino-2-oxopentanoate <=> this compound + CO2 (R03178, EC 4.1.1.75)

Pathways
  Arginine and proline metabolism (map00330)
  Metabolic pathways (map01100)

This compound is 4-Guanidinobutanal.
KEGG compound C02647

Cross-references
  PubChem: 5624
  ChEBI: 16671
  J-GLOBAL: J1.191.009B
